Model of the Nrf2-mediated oxidative stress response pathway in bovine granulosa cells under moderate oxidative stress conditions and under antioxidant (quercetin) supplementation
Endogenous and Exogenous Modulation of Nrf2 Mediated Oxidative Stress Response in Bovine Granulosa Cells: Potential Implication for Ovarian Function. Omar Khadrawy, et al. Int J Mol Sci. 2019 Apr;20(7):1635. PMC6480527, F10

Model of the Nrf2-mediated oxidative stress response pathway in bovine granulosa cells under moderate oxidative stress conditions and under antioxidant (quercetin) supplementation. Oxidative stress and Que modulate Nrf2 post transcriptionally through the inhibition of miR-153, miR-28 and miR-708, which targeted bovine Nrf2. After that, Nrf2 protein was activated and localized to the nucleus, where it binds to the antioxidants reactive element (ARE) in the promoters of antioxidant genes. This activates antioxidant gene expression so the respective proteins can scavenge the excessive ROS and subsequently maintain the activity of mitochondria.

Automatic matches of the figure's words to Homo sapiens gene names (unchecked): KEAP1, MIR708, MAF, NQO1, PRDX1, CAT
